# Thyroid hormone signaling pathway - Homo sapiens (human)
KEGG pathway hsa04919
Organism: Homo sapiens (human) (Eukaryotes > Animals > Mammals > Primates)
Class: Organismal Systems > Endocrine system

The thyroid hormones (THs) are important regulators of growth, development and metabolism. The action of TH is mainly mediated by T3 (3,5,3'-triiodo-L-thyronine). Thyroid hormones, L-thyroxine (T4) and T3 enter the cell through transporter proteins. Although the major form of TH in the blood is T4, it is converted to the more active hormone T3 within cells. T3 binds to nuclear thyroid hormone receptors (TRs), which functions as a ligand-dependent transcription factor and controls the expression of target genes (genomic action). Nongenomic mechanisms of action is initiated at the integrin receptor. The plasma membrane alpha(v)beta(3)-integrin has distinct binding sites for T3 and T4. One binding site binds only T3 and activates the phosphatidylinositol 3-kinase (PI3K) pathway. The other binding site binds both T3 and T4 and activates the ERK1/2 MAP kinase pathway.

## Interactions and regulation
Triiodothyronine activates the complex of ITGB3 + ITGAV.
The complex of ITGB3 + ITGAV indirectly activates PLCD3 group (PLCD3, PLCB1, PLCE1, PLCB2, PLCB3, PLCB4, PLCD1, PLCG1, PLCG2, PLCD4, PLCZ1) and HRAS/KRAS/NRAS.
HRAS/KRAS/NRAS activates RAF1.
RAF1 activates MAP2K1/MAP2K2 by phosphorylation.
MAP2K1/MAP2K2 activates MAPK1/MAPK3 by phosphorylation.
MAPK1/MAPK3 activates STAT1, TP53, ESR1 and THRB by phosphorylation.
MAPK1/MAPK3 activates ATP1B4 group (ATP1B4, ATP1A1, ATP1A2, ATP1A3, ATP1A4, ATP1B1, ATP1B2, ATP1B3, FXYD2).
PLCD3 group activates D-myo-Inositol 1,4,5-trisphosphate and Diacylglycerol.
Diacylglycerol activates PRKCA/PRKCB/PRKCG.
PRKCA/PRKCB/PRKCG indirectly activates MAPK1/MAPK3.
PRKCA/PRKCB/PRKCG activates SLC9A1 by phosphorylation.
3',5'-Cyclic AMP activates PRKACA/PRKACB/PRKACG.
PRKACA/PRKACB/PRKACG activates MAP2K1/MAP2K2.
The complex of NCOR1 + SIN3A + HDAC1/HDAC2/HDAC3 binds the complex of THRA/THRB + RXRA/RXRB/RXRG.
Triiodothyronine binds THRA/THRB.
Thyroxine activates the complex of ITGB3 + ITGAV.
Calcium cation activates PRKCA/PRKCB/PRKCG.
The complex of KAT2A/KAT2B + NCOA2/NCOA3/NCOA1 + CREBBP/EP300 binds the complex of THRA/THRB + RXRA/RXRB/RXRG.
The complex of MED16 group (MED16, MED12L, MED13L, MED4, MED30, MED14, MED17, MED27, MED24, MED12, MED13) + MED1 + MED16 group binds the complex of THRA/THRB + RXRA/RXRB/RXRG.
Triiodothyronine activates the complex of ITGB3 + ITGAV.
The complex of ITGB3 + ITGAV activates SRC.
SRC activates PIK3CA group (PIK3CA, PIK3CB, PIK3CD, PIK3R1, PIK3R2, PIK3R3) by phosphorylation.
PIK3CA group indirectly activates ATP1B4 group.
PIK3CA group activates Phosphatidylinositol-3,4,5-trisphosphate.
PIK3CA group activates THRA.
PIK3CA group indirectly induces expression of RCAN2 and HIF1A.
Phosphatidylinositol-3,4,5-trisphosphate activates AKT3/AKT1/AKT2.
AKT3/AKT1/AKT2 activates MDM2, TBC1D4 and PFKFB2 by phosphorylation.
AKT3/AKT1/AKT2 inhibits GSK3B, TSC2, BAD, FOXO1 and CASP9 by phosphorylation.
TSC2 inhibits RHEB.
RHEB activates MTOR.
GSK3B inhibits CTNNB1 by phosphorylation.
MDM2 inhibits TP53.
HIF1A induces expression of SLC2A1 and PFKL/PFKM/PFKP.
THRB induces expression of CCND1, GATA4, RCAN1, HIF1A, MYC, MYH6/MYH7, ATP2A1/ATP2A2/ATP2A3, PLN, WNT4 and CTNNB1.
Triiodothyronine binds THRB and THRA.
THRB activates PIK3CA group.
PDPK1 activates AKT3/AKT1/AKT2.
THRA induces expression of MYH6/MYH7, ATP2A1/ATP2A2/ATP2A3, PLN, WNT4, CTNNB1, NOTCH1 group (NOTCH1, NOTCH2, NOTCH3, NOTCH4) and BMP4.
Thyroxine binds THRA.
THRA activates ACTB/ACTG1.

## Genes
AKT3 (10000): AKT serine/threonine kinase 3 [K04456; EC 2.7.11.1]
MED16 (10025): mediator complex subunit 16 [K15159]
RCAN2 (10231): regulator of calcineurin 2 [K17903]
NCOA2 (10499): nuclear receptor coactivator 2 [K11255]
P3R3URF-PIK3R3 (110117499): P3R3URF-PIK3R3 readthrough [K02649]
PLCD3 (113026): phospholipase C delta 3 [K05857; EC 3.1.4.11]
MED12L (116931): mediator complex subunit 12L [K15162]
SLC16A10 (117247): solute carrier family 16 member 10 [K08187]
CREBBP (1387): CREB binding lysine acetyltransferase [K04498; EC 2.3.1.48]
CTNNB1 (1499): catenin beta 1 [K02105]
DIO1 (1733): iodothyronine deiodinase 1 [K01562; EC 1.21.99.4]
DIO2 (1734): iodothyronine deiodinase 2 [K17904; EC 1.21.99.4]
DIO3 (1735): iodothyronine deiodinase 3 [K07754; EC 1.21.99.3]
RCAN1 (1827): regulator of calcineurin 1 [K17901]
EP300 (2033): EP300 lysine acetyltransferase [K04498; EC 2.3.1.48]
AKT1 (207): AKT serine/threonine kinase 1 [K04456; EC 2.7.11.1]
AKT2 (208): AKT serine/threonine kinase 2 [K04456; EC 2.7.11.1]
ESR1 (2099): estrogen receptor 1 [K08550]
FOXO1 (2308): forkhead box O1 [K07201]
PLCB1 (23236): phospholipase C beta 1 [K05858; EC 3.1.4.11]
MED13L (23389): mediator complex subunit 13L [K15164]
ATP1B4 (23439): ATPase Na+/K+ transporting family member beta 4 [K01540]
MTOR (2475): mechanistic target of rapamycin kinase [K07203; EC 2.7.11.1]
SIN3A (25942): SIN3 transcription regulator family member A [K11644]
GATA4 (2626): GATA binding protein 4 [K09183]
KAT2A (2648): lysine acetyltransferase 2A [K06062; EC 2.3.1.48]
MED4 (29079): mediator complex subunit 4 [K15146]
GSK3B (2932): glycogen synthase kinase 3 beta [K03083; EC 2.7.11.26]
HDAC1 (3065): histone deacetylase 1 [K06067; EC 3.5.1.98]
HDAC2 (3066): histone deacetylase 2 [K06067; EC 3.5.1.98]
HIF1A (3091): hypoxia inducible factor 1 subunit alpha [K08268]
HRAS (3265): HRas proto-oncogene, GTPase [K02833]
ITGAV (3685): integrin subunit alpha V [K06487]
ITGB3 (3690): integrin subunit beta 3 [K06493]
KRAS (3845): KRAS proto-oncogene, GTPase [K07827]
MDM2 (4193): MDM2 proto-oncogene [K06643; EC 2.3.2.27]
MYC (4609): MYC proto-oncogene, bHLH transcription factor [K04377]
MYH6 (4624): myosin heavy chain 6 [K17751]
MYH7 (4625): myosin heavy chain 7 [K17751]
ATP1A1 (476): ATPase Na+/K+ transporting subunit alpha 1 [K01539; EC 7.2.2.13]
ATP1A2 (477): ATPase Na+/K+ transporting subunit alpha 2 [K01539; EC 7.2.2.13]
ATP1A3 (478): ATPase Na+/K+ transporting subunit alpha 3 [K01539; EC 7.2.2.13]
ATP1A4 (480): ATPase Na+/K+ transporting subunit alpha 4 [K01539; EC 7.2.2.13]
ATP1B1 (481): ATPase Na+/K+ transporting subunit beta 1 [K01540]
ATP1B2 (482): ATPase Na+/K+ transporting subunit beta 2 [K01540]
ATP1B3 (483): ATPase Na+/K+ transporting subunit beta 3 [K01540]
NOTCH1 (4851): notch receptor 1 [K02599]
NOTCH2 (4853): notch receptor 2 [K02599, K20994]
NOTCH3 (4854): notch receptor 3 [K02599, K20995]
NOTCH4 (4855): notch receptor 4 [K02599, K20996]
FXYD2 (486): FXYD domain containing ion transport regulator 2 [K01538]
ATP2A1 (487): ATPase sarcoplasmic/endoplasmic reticulum Ca2+ transporting 1 [K05853; EC 7.2.2.10]
ATP2A2 (488): ATPase sarcoplasmic/endoplasmic reticulum Ca2+ transporting 2 [K05853; EC 7.2.2.10]
ATP2A3 (489): ATPase sarcoplasmic/endoplasmic reticulum Ca2+ transporting 3 [K05853; EC 7.2.2.10]
NRAS (4893): NRAS proto-oncogene, GTPase [K07828]
PLCE1 (51196): phospholipase C epsilon 1 [K05860; EC 3.1.4.11]
PDPK1 (5170): 3-phosphoinositide dependent protein kinase 1 [K06276; EC 2.7.11.1]
PFKFB2 (5208): 6-phosphofructo-2-kinase/fructose-2,6-biphosphatase 2 [K19029; EC 2.7.1.105, 3.1.3.46]
PFKL (5211): phosphofructokinase, liver type [K00850; EC 2.7.1.11]
PFKM (5213): phosphofructokinase, muscle [K00850; EC 2.7.1.11]
PFKP (5214): phosphofructokinase, platelet [K00850; EC 2.7.1.11]
PIK3CA (5290): phosphatidylinositol-4,5-bisphosphate 3-kinase catalytic subunit alpha [K00922; EC 2.7.1.153]
PIK3CB (5291): phosphatidylinositol-4,5-bisphosphate 3-kinase catalytic subunit beta [K00922; EC 2.7.1.153]
PIK3CD (5293): phosphatidylinositol-4,5-bisphosphate 3-kinase catalytic subunit delta [K00922; EC 2.7.1.153]
PIK3R1 (5295): phosphoinositide-3-kinase regulatory subunit 1 [K02649]
PIK3R2 (5296): phosphoinositide-3-kinase regulatory subunit 2 [K02649]
PLCB2 (5330): phospholipase C beta 2 [K05858; EC 3.1.4.11]
PLCB3 (5331): phospholipase C beta 3 [K05858; EC 3.1.4.11]
PLCB4 (5332): phospholipase C beta 4 [K05858; EC 3.1.4.11]
PLCD1 (5333): phospholipase C delta 1 [K05857; EC 3.1.4.11]
PLCG1 (5335): phospholipase C gamma 1 [K01116; EC 3.1.4.11]
PLCG2 (5336): phospholipase C gamma 2 [K05859; EC 3.1.4.11]
PLN (5350): phospholamban [K05852]
SLCO1C1 (53919): solute carrier organic anion transporter family member 1C1 [K08747]
WNT4 (54361): Wnt family member 4 [K00408]
MED1 (5469): mediator complex subunit 1 [K15144]
PRKACA (5566): protein kinase cAMP-activated catalytic subunit alpha [K04345; EC 2.7.11.11]
PRKACB (5567): protein kinase cAMP-activated catalytic subunit beta [K04345; EC 2.7.11.11]
PRKACG (5568): protein kinase cAMP-activated catalytic subunit gamma [K04345; EC 2.7.11.11]
PRKCA (5578): protein kinase C alpha [K02677; EC 2.7.11.13]
PRKCB (5579): protein kinase C beta [K02677, K19662; EC 2.7.11.13, 2.7.11.13]
PRKCG (5582): protein kinase C gamma [K02677, K19663; EC 2.7.11.13, 2.7.11.13]
MAPK1 (5594): mitogen-activated protein kinase 1 [K04371; EC 2.7.11.24]
MAPK3 (5595): mitogen-activated protein kinase 3 [K04371; EC 2.7.11.24]
MAP2K1 (5604): mitogen-activated protein kinase kinase 1 [K04368; EC 2.7.12.2]
MAP2K2 (5605): mitogen-activated protein kinase kinase 2 [K04369; EC 2.7.12.2]
BAD (572): BCL2 associated agonist of cell death [K02158]
RAF1 (5894): Raf-1 proto-oncogene, serine/threonine kinase [K04366; EC 2.7.11.1]
CCND1 (595): cyclin D1 [K04503]
ACTB (60): actin beta [K05692]
RHEB (6009): Ras homolog, mTORC1 binding [K07208]
RXRA (6256): retinoid X receptor alpha [K08524]
RXRB (6257): retinoid X receptor beta [K08525]
RXRG (6258): retinoid X receptor gamma [K08526]
SLC2A1 (6513): solute carrier family 2 member 1 [K07299]
BMP4 (652): bone morphogenetic protein 4 [K04662]
SLC9A1 (6548): solute carrier family 9 member A1 [K05742]
SLC16A2 (6567): solute carrier family 16 member 2 [K08231]
SRC (6714): SRC proto-oncogene, non-receptor tyrosine kinase [K05704; EC 2.7.10.2]
STAT1 (6772): signal transducer and activator of transcription 1 [K11220]
THRA (7067): thyroid hormone receptor alpha [K05547]
THRB (7068): thyroid hormone receptor beta [K08362]
ACTG1 (71): actin gamma 1 [K05692]
TP53 (7157): tumor protein p53 [K04451]
TSC2 (7249): TSC complex subunit 2 [K07207]
NCOA3 (8202): nuclear receptor coactivator 3 [K11256; EC 2.3.1.48]
CASP9 (842): caspase 9 [K04399; EC 3.4.22.62]
PLCD4 (84812): phospholipase C delta 4 [K05857; EC 3.1.4.11]
PIK3R3 (8503): phosphoinositide-3-kinase regulatory subunit 3 [K02649]
NCOA1 (8648): nuclear receptor coactivator 1 [K09101; EC 2.3.1.48]
HDAC3 (8841): histone deacetylase 3 [K11404; EC 3.5.1.98]
KAT2B (8850): lysine acetyltransferase 2B [K06062; EC 2.3.1.48]
PLCZ1 (89869): phospholipase C zeta 1 [K05861; EC 3.1.4.11]
MED30 (90390): mediator complex subunit 30 [K15143]
MED14 (9282): mediator complex subunit 14 [K15156]
MED17 (9440): mediator complex subunit 17 [K15133]
MED27 (9442): mediator complex subunit 27 [K15170]
NCOR1 (9611): nuclear receptor corepressor 1 [K04650]
MED24 (9862): mediator complex subunit 24 [K15167]
TBC1D4 (9882): TBC1 domain family member 4 [K17902]
MED12 (9968): mediator complex subunit 12 [K15162]
MED13 (9969): mediator complex subunit 13 [K15164]

## Compounds on the reference map, across all species
Calcium cation; H+; Diacylglycerol; Potassium cation; 3',5'-Cyclic AMP; D-myo-Inositol 1,4,5-trisphosphate; Sodium cation; Thyroxine; Triiodothyronine; Phosphatidylinositol-3,4,5-trisphosphate; 3,3',5'-Triiodo-L-thyronine

## Network elements
Thyroid hormone signaling pathway (N00798): (SLC16A10,SLC16A2) -> T3 -> (THRB,THRA) == RXR => (MYH6,ATP2A2)

## Drugs
Propylthiouracil (JP18/USP/INN); Levothyroxine sodium (USP); Liothyronine sodium (JP18/USP); Dried thyroid (JP18); Dextrothyroxine sodium (USAN); Thyroid (USP); Tiratricol (USAN/INN); Levothyroxine (BAN); Binimetinib (JAN/USAN/INN); Levothyroxine sodium (INN); Resmetirom (USAN/INN)

## Related pathways
Glycolysis / Gluconeogenesis; MAPK signaling pathway; Calcium signaling pathway; HIF-1 signaling pathway; p53 signaling pathway; mTOR signaling pathway; PI3K-Akt signaling pathway; Cardiac muscle contraction; Wnt signaling pathway; Notch signaling pathway; Regulation of actin cytoskeleton; Thyroid hormone synthesis

## References
Cheng SY et al. Molecular aspects of thyroid hormone actions. Endocr Rev 31:139-70 (2010) doi:10.1210/er.2009-0007
Davis PJ et al. Membrane receptors mediating thyroid hormone action. Trends Endocrinol Metab 16:429-35 (2005) doi:10.1016/j.tem.2005.09.007
Davis PJ et al. Promotion by thyroid hormone of cytoplasm-to-nucleus shuttling of thyroid hormone receptors. Steroids 73:1013-7 (2008) doi:10.1016/j.steroids.2007.12.030
Pascual A and Aranda A. Thyroid hormone receptors, cell growth and differentiation. Biochim Biophys Acta 1830:3908-16 (2013) doi:10.1016/j.bbagen.2012.03.012
Davis PJ et al. Mechanisms of nongenomic actions of thyroid hormone. Front Neuroendocrinol 29:211-8 (2008) doi:10.1016/j.yfrne.2007.09.003
Davis PJ et al. Translational implications of nongenomic actions of thyroid hormone initiated at its integrin receptor. Am J Physiol Endocrinol Metab 297:E1238-46 (2009) doi:10.1152/ajpendo.00480.2009
Davis PJ et al. Membrane receptor for thyroid hormone: physiologic and pharmacologic implications. Annu Rev Pharmacol Toxicol 51:99-115 (2011) doi:10.1146/annurev-pharmtox-010510-100512
Lin HY et al. Nongenomic regulation by thyroid hormone of plasma membrane ion and small molecule pumps. Discov Med 14:199-206 (2012)
Moeller LC and Broecker-Preuss M. Transcriptional regulation by nonclassical action of thyroid hormone. Thyroid Res 4 Suppl 1:S6 (2011) doi:10.1186/1756-6614-4-S1-S6
Bhargava M et al. Nongenomic actions of L-thyroxine and 3,5,3'-triiodo-L-thyronine. Focus on "L-Thyroxine vs. 3,5,3'-triiodo-L-thyronine and cell proliferation: activation of mitogen-activated protein kinase and phosphatidylinositol 3-kinase". Am J Physiol Cell Physiol 296:C977-9 (2009) doi:10.1152/ajpcell.00116.2009
Oetting A and Yen PM. New insights into thyroid hormone action. Best Pract Res Clin Endocrinol Metab 21:193-208 (2007) doi:10.1016/j.beem.2007.04.004
Ojamaa K. Signaling mechanisms in thyroid hormone-induced cardiac hypertrophy. Vascul Pharmacol 52:113-9 (2010) doi:10.1016/j.vph.2009.11.008
Aranda A et al. Thyroid receptor: roles in cancer. Trends Endocrinol Metab 20:318-24 (2009) doi:10.1016/j.tem.2009.03.011
Otulakowski G and O'Brodovich H. Thyroid hormone and Na+-K+-ATPase: more than simple transcription. Am J Physiol Lung Cell Mol Physiol 292:L4-5 (2007) doi:10.1152/ajplung.00332.2006
Moeller LC et al. Cytosolic action of thyroid hormone leads to induction of hypoxia-inducible factor-1alpha and glycolytic genes. Mol Endocrinol 19:2955-63 (2005) doi:10.1210/me.2004-0542
D'Arezzo S et al. Rapid nongenomic effects of 3,5,3'-triiodo-L-thyronine on the intracellular pH of L-6 myoblasts are mediated by intracellular calcium mobilization and kinase pathways. Endocrinology 145:5694-703 (2004) doi:10.1210/en.2004-0890
